OptFlux repository model iCM925: Butanoate metabolism /// Citrate cycle (TCA cycle) /// Glycolysis / Gluconeogenesis /// Pyruvate metabolism /// Reductive carboxylate cycle (CO2 fixation)
Organism: an organism that the file does not name
1 reaction and 3 genes.

- coa + fdxox + pyr => accoa + co2 + fdxrd + h in the cytoplasm. POR4, encoded by Cbei_1853 or Cbei_4318 or Cbei_1458.

Genes: Cbei_1853, Cbei_4318, Cbei_1458